A lipid-related gene of Caenorhabditis elegans (LIPID MAPS Proteome Database).

GO function: 3-hydroxyacyl-CoA dehydrogenase activity (IEA); coenzyme binding (IEA); enoyl-CoA hydratase activity (IEA)
GO process: fatty acid beta-oxidation (IEA)
GO component: mitochondrial fatty acid beta-oxidation multienzyme complex (IEA)
Domains: 3-hydroxyacyl-CoA dehydrogenase, C-terminal; 3-hydroxyacyl-CoA dehydrogenase, NAD binding; 6-phosphogluconate dehydrogenase, C-terminal-like; ClpP/crotonase-like domain; Crotonase_core_superfam; Dehydrogenase, multihelical; Fatty acid oxidation complex, alpha subunit, mitochondrial; NAD(P)-binding domain

Together, these records describe ech-1, Protein ECH-1 (Caenorhabditis elegans).